MNXR187161: reaction in the MetaNetX namespace

Reaction: (2S)-liquiritigenin + Reduced flavin + O2 = Flavin + Licodione + H2O
Not balanced or not checked.
Compounds:
- (2S)-liquiritigenin (MNXM1370925; chebi:28777), C15H12O4, charge 0, SMILES O=C1C[C@@H](C2=CC=C(O)C=C2)OC2=C1C=CC(O)=C2
- Reduced flavin (MNXM728242; seedM:cpd21035), C12H11N4O2*, charge 0, SMILES [*]N1C2=CC(C)=C(C)C=C2NC2C(=O)NC(=O)N=C21
- O2 (MNXM735438; chebi:15379), O2, charge 0, SMILES O=O
- Flavin (MNXM729101; seedM:cpd11630), C12H9N4O2*, charge 0, SMILES [*]N1C2=CC(C)=C(C)C=C2N=C2C(=O)NC(=O)N=C21
- Licodione (MNXM732887; seedM:cpd01119), C15H11O5, charge -1, SMILES O=C(C=C([O-])C1=CC=C(O)C=C1)C1=CC=C(O)C=C1O
- H2O (WATER; mnx:WATER), H2O, charge 0, SMILES [H]O[H]
EC numbers: 1.14.14.140 (Transferred entry: 1.14.14.162)

The same reaction in each source database:
- ModelSEED rxn46925: O2 + Liquiritigenin + Reduced flavin = H2O + H+ + Licodione + Flavin
